One subsystem of iYS1720, a genome-scale metabolic model of Salmonella pan-reactome: 38 reactions and 28 genes.

1. Murein D,D-endopeptidase (murein3px4p) (periplasm)
   H2O + Two disacharide linked murein units, tripeptide crosslinked tetrapeptide (A2pm->D-ala) (middle of chain) -> Two linked disacharide tetrapeptide and tripeptide murein units (uncrosslinked, middle of chain)  (periplasm)
   Genes: DacB or MepA or PbpG

2. Murein lytic transglycosylase (murein4p3p) (periplasm)
   Two linked disacharide tetrapeptide and tripeptide murein units (uncrosslinked, middle of chain) -> N-Acetyl-D-glucosamine(anhydrous)N-Acetylmuramyl-tripeptide + N-Acetyl-D-glucosamine(anhydrous)N-Acetylmuramyl-tetrapeptide  (periplasm)
   Genes: Slt or MltA or MltB or EmtA or MltC

3. N-Acetyl-D-glucosamine(anhydrous)N-Acetylmuramyl-tripeptide amidase (periplasm)
   N-Acetyl-D-glucosamine(anhydrous)N-Acetylmuramyl-tripeptide + H2O -> L-alanine-D-glutamate-meso-2,6-diaminoheptanedioate + N-Acetyl-D-glucosamine(anhydrous)N-Acetylmuramic acid  (periplasm)
   Genes: AmiB or AmiA or AmiC

4. Tripeptide (LalaDgluMdap) transport via ABC system (periplasm)
   L-alanine-D-glutamate-meso-2,6-diaminoheptanedioate [periplasm] + ATP [cytosol] + H2O [cytosol] -> L-alanine-D-glutamate-meso-2,6-diaminoheptanedioate [cytosol] + ADP [cytosol] + H+ [cytosol] + Phosphate [cytosol]
   Genes: MppA and OppB and OppC and OppD and OppF

5. L-alanyl-gamma-D-glutamyl-meso-diaminopimelate hydrolase
   L-alanine-D-glutamate-meso-2,6-diaminoheptanedioate + H2O -> Meso-2,6-Diaminoheptanedioate + L-alanine-D-glutamate  (cytosol)
   Genes: YcjI

6. L-alanyl-gamma-glutamate epimerase, EC 5.1.1.20
   L-alanine-D-glutamate <-> L-alanine-L-glutamate  (cytosol)
   Genes: YcjG

7. L-alanyl-gamma-L-glutamate peptidase, EC 3.4.13.18
   L-alanine-L-glutamate + H2O -> L-Alanine + L-Glutamate  (cytosol)
   Genes: PepD

8. UDP-N-acetylmuramate:L-alanyl-gamma-D-glutamyl-meso-diaminopimelate ligase
   L-alanine-D-glutamate-meso-2,6-diaminoheptanedioate + ATP + UDP-N-acetylmuramate -> ADP + H+ + Phosphate + UDP-N-acetylmuramoyl-L-alanyl-D-gamma-glutamyl-meso-2,6-diaminopimelate  (cytosol)
   Genes: Mpl

9. GlcNAc-anhMurNAc transport in via proton symport (periplasm)
   N-Acetyl-D-glucosamine(anhydrous)N-Acetylmuramic acid [periplasm] + H+ [periplasm] -> N-Acetyl-D-glucosamine(anhydrous)N-Acetylmuramic acid [cytosol] + H+ [cytosol]
   Genes: AmpG

10. N-Acetyl-D-glucosamine(anhydrous)N-Acetylmuramyl beta -1,4-N-acetylglucosaminidase
   N-Acetyl-D-glucosamine(anhydrous)N-Acetylmuramic acid + H2O -> N-Acetyl-D-glucosamine + 1,6-anhydrous-N-Acetylmuramate  (cytosol)
   Genes: NagZ

11. N-acetylglucosamine kinase, EC 2.7.1.59
   N-Acetyl-D-glucosamine + ATP -> N-Acetyl-D-glucosamine 6-phosphate + ADP + H+  (cytosol)
   Genes: YcfX

12. 1,6-anhydrous-N-Acetylmuramate kinase
   1,6-anhydrous-N-Acetylmuramate + ATP + H2O -> N-acetylmuramate 6-phosphate + ADP + H+  (cytosol)
   Genes: YdhH

13. GlcNAc-anhMurNAc tripeptide transport in via proton symport (periplasm)
   N-Acetyl-D-glucosamine(anhydrous)N-Acetylmuramyl-tripeptide [periplasm] + H+ [periplasm] -> N-Acetyl-D-glucosamine(anhydrous)N-Acetylmuramyl-tripeptide [cytosol] + H+ [cytosol]
   Genes: AmpG

14. N-Acetyl-D-glucosamine(anhydrous)N-Acetylmuramyl-tripeptide amidase
   N-Acetyl-D-glucosamine(anhydrous)N-Acetylmuramyl-tripeptide + H2O -> L-alanine-D-glutamate-meso-2,6-diaminoheptanedioate + N-Acetyl-D-glucosamine(anhydrous)N-Acetylmuramic acid  (cytosol)
   Genes: AmpD

15. N-Acetyl-D-glucosamine(anhydrous)N-Acetylmuramyl-tripeptide beta -1,4-N-acetylglucosaminidase
   N-Acetyl-D-glucosamine(anhydrous)N-Acetylmuramyl-tripeptide + H2O -> N-Acetyl-D-glucosamine + 1,6-anhydrous-N-Acetylmuramyl-tripeptide  (cytosol)
   Genes: NagZ

16. Anhydrous-N-Acetylmuramyl-tripeptide amidase
   1,6-anhydrous-N-Acetylmuramyl-tripeptide + H2O -> L-alanine-D-glutamate-meso-2,6-diaminoheptanedioate + 1,6-anhydrous-N-Acetylmuramate  (cytosol)
   Genes: AmpD

17. N-Acetyl-D-glucosamine(anhydrous)N-Acetylmuramyl-tetrapeptide amidase (periplasm)
   N-Acetyl-D-glucosamine(anhydrous)N-Acetylmuramyl-tetrapeptide + H2O -> L-alanine-D-glutamate-meso-2,6-diaminoheptanedioate-D-alanine + N-Acetyl-D-glucosamine(anhydrous)N-Acetylmuramic acid  (periplasm)
   Genes: AmiC or AmiB or AmiA

18. Tetrapeptide L,D-carboxypeptidase (periplasm)
   L-alanine-D-glutamate-meso-2,6-diaminoheptanedioate-D-alanine + H2O -> L-alanine-D-glutamate-meso-2,6-diaminoheptanedioate + D-Alanine  (periplasm)

19. Tetrapeptide (LalaDgluMdapDala) transport via ABC system (periplasm)
   L-alanine-D-glutamate-meso-2,6-diaminoheptanedioate-D-alanine [periplasm] + ATP [cytosol] + H2O [cytosol] -> L-alanine-D-glutamate-meso-2,6-diaminoheptanedioate-D-alanine [cytosol] + ADP [cytosol] + H+ [cytosol] + Phosphate [cytosol]
   Genes: None and OppB and OppC and OppD and OppF

20. Tetrapeptide L,D-carboxypeptidase
   L-alanine-D-glutamate-meso-2,6-diaminoheptanedioate-D-alanine + H2O -> L-alanine-D-glutamate-meso-2,6-diaminoheptanedioate + D-Alanine  (cytosol)
   Genes: YcgQ

21. UDP-N-acetylmuramate:L-alanyl-gamma-D-glutamyl-meso-diaminopimelate-D-alanine ligase
   L-alanine-D-glutamate-meso-2,6-diaminoheptanedioate-D-alanine + ATP + UDP-N-acetylmuramate -> ADP + H+ + Phosphate + UDP-N-acetylmuramoyl-L-alanyl-D-gamma-glutamyl-meso-2,6-diaminopimelate-D-alanine  (cytosol)
   Genes: Mpl

22. UDP-N-acetylmuramoyl-L-alanyl-D-gamma-glutamyl-meso-2,6-diaminopimelate-D-alanine L,D-carboxypeptidase
   H2O + UDP-N-acetylmuramoyl-L-alanyl-D-gamma-glutamyl-meso-2,6-diaminopimelate-D-alanine -> D-Alanine + UDP-N-acetylmuramoyl-L-alanyl-D-gamma-glutamyl-meso-2,6-diaminopimelate  (cytosol)
   Genes: YcgQ

23. N-Acetyl-D-glucosamine(anhydrous)N-Acetylmuramyl-tetrapeptide L,D-carboxypeptidase (periplasmic)
   N-Acetyl-D-glucosamine(anhydrous)N-Acetylmuramyl-tetrapeptide + H2O -> D-Alanine + N-Acetyl-D-glucosamine(anhydrous)N-Acetylmuramyl-tripeptide  (periplasm)

24. GlcNAc-anhMurNAc tetrapeptide transport in via proton symport (periplasm)
   N-Acetyl-D-glucosamine(anhydrous)N-Acetylmuramyl-tetrapeptide [periplasm] + H+ [periplasm] -> N-Acetyl-D-glucosamine(anhydrous)N-Acetylmuramyl-tetrapeptide [cytosol] + H+ [cytosol]
   Genes: AmpG

25. N-Acetyl-D-glucosamine(anhydrous)N-Acetylmuramyl-tetrapeptide amidase
   N-Acetyl-D-glucosamine(anhydrous)N-Acetylmuramyl-tetrapeptide + H2O -> L-alanine-D-glutamate-meso-2,6-diaminoheptanedioate-D-alanine + N-Acetyl-D-glucosamine(anhydrous)N-Acetylmuramic acid  (cytosol)
   Genes: AmpD

26. N-Acetyl-D-glucosamine(anhydrous)N-Acetylmuramyl-tetrapeptide L,D-carboxypeptidase
   N-Acetyl-D-glucosamine(anhydrous)N-Acetylmuramyl-tetrapeptide + H2O -> D-Alanine + N-Acetyl-D-glucosamine(anhydrous)N-Acetylmuramyl-tripeptide  (cytosol)
   Genes: YcgQ

27. N-Acetyl-D-glucosamine(anhydrous)N-Acetylmuramyl-tetrapeptide beta -1,4-N-acetylglucosaminidase
   N-Acetyl-D-glucosamine(anhydrous)N-Acetylmuramyl-tetrapeptide + H2O -> N-Acetyl-D-glucosamine + 1,6-anhydrous-N-Acetylmuramyl-tetrapeptide  (cytosol)
   Genes: NagZ

28. Anhydrous-N-Acetylmuramyl-tetrapeptide amidase
   1,6-anhydrous-N-Acetylmuramyl-tetrapeptide + H2O -> L-alanine-D-glutamate-meso-2,6-diaminoheptanedioate-D-alanine + 1,6-anhydrous-N-Acetylmuramate  (cytosol)
   Genes: AmpD

29. Anhydrous-N-Acetylmuramyl-tetrapeptide L,D-carboxypeptidase
   1,6-anhydrous-N-Acetylmuramyl-tetrapeptide + H2O -> D-Alanine + 1,6-anhydrous-N-Acetylmuramyl-tripeptide  (cytosol)
   Genes: YcgQ

30. Murein D,D-endopeptidase (murein5px4p) (periplasm)
   H2O + Two disacharide linked murein units, pentapeptide crosslinked tetrapeptide (A2pm->D-ala) (middle of chain) -> Two linked disacharide pentapeptide and tetrapeptide murein units (uncrosslinked, middle of chain)  (periplasm)
   Genes: DacB or MepA or PbpG

31. Murein D,D-endopeptidase (murein4px4px4p) (periplasm)
   H2O + Three disacharide linked murein units (tetrapeptide crosslinked tetrapeptide (A2pm->D-ala) & tetrapeptide corsslinked tetrapeptide (A2pm->D-ala)) (middle of chain) -> Three disacharide linked murein units (tetrapeptide crosslinked tetrapeptide (A2pm->D-ala), one uncrosslinked tetrapaptide) (middle of chain)  (periplasm)
   Genes: DacB or MepA or PbpG

32. Murein lytic transglycosylase (murein4px4p4p) (periplasm)
   Three disacharide linked murein units (tetrapeptide crosslinked tetrapeptide (A2pm->D-ala), one uncrosslinked tetrapaptide) (middle of chain) -> N-Acetyl-D-glucosamine(anhydrous)N-Acetylmuramyl-tetrapeptide + Two disacharide linked murein units, tetrapeptide corsslinked tetrapeptide (A2pm->D-ala) (middle of chain)  (periplasm)
   Genes: Slt or MltA or MltB or EmtA or MltC

33. Murein D,D-endopeptidase (murein4px4p) (periplasm)
   H2O + Two disacharide linked murein units, tetrapeptide corsslinked tetrapeptide (A2pm->D-ala) (middle of chain) -> Two linked disacharide tetrapeptide murein units (uncrosslinked, middle of chain)  (periplasm)
   Genes: DacB or MepA or PbpG

34. Murein lytic transglycosylase (murein4p4p) (periplasm)
   Two linked disacharide tetrapeptide murein units (uncrosslinked, middle of chain) -> 2 N-Acetyl-D-glucosamine(anhydrous)N-Acetylmuramyl-tetrapeptide  (periplasm)
   Genes: Slt or MltA or MltB or EmtA or MltC

35. Murein L,D-endopeptidase (murein3px3p) (periplasm)
   H2O + Two disacharide linked murein units, tripeptide crosslinked tripeptide (A2pm->A2pm) (middle of chain) -> Two linked disacharide tripeptide murein units (uncrosslinked, middle of chain)  (periplasm)

36. Murein lytic transglycosylase (murein3p3p) (periplasm)
   Two linked disacharide tripeptide murein units (uncrosslinked, middle of chain) -> 2 N-Acetyl-D-glucosamine(anhydrous)N-Acetylmuramyl-tripeptide  (periplasm)
   Genes: Slt or MltA or MltB or EmtA or MltC

37. Murein L,D-endopeptidase (murein5px3p) (periplasm)
   H2O + Two disacharide linked murein units, pentapeptide corsslinked tripeptide (A2pm->A2pm) (middle of chain) -> Two linked disacharide pentapeptide and tripeptide murein units (uncrosslinked, middle of chain)  (periplasm)

38. D alanine D alanine dipeptidase, EC 3.4.13.22
   D-Alanyl-D-alanine + H2O -> 2 D-Alanine  (periplasm)
   Genes: PdgL

Genes: MppA, OppB, OppC, OppD, OppF, YcgQ, None, YcfX, YcjI, PepD, DacB, MepA, PbpG, Slt, MltA, MltB, EmtA, MltC, Mpl, PdgL, AmpD, AmiB, AmiA, AmiC, NagZ, AmpG, YcjG, YdhH

Subsystem: Murein Recycling